MNXR173213: L-Gulonate:NADP+ 6-oxidoreductase

Reaction: L-gulonate + NADP(+) = H(+) + beta-D-glucuronate + NADPH
Mass and charge balanced.
Compounds:
- L-gulonate (MNXM1927; chebi:13115), C6H11O7, charge -1, SMILES O=C([O-])[C@@H](O)[C@@H](O)[C@H](O)[C@@H](O)CO
- NADP(+) (MNXM5; chebi:58349), C21H25N7O17P3, charge -3, SMILES NC(=O)C1=CC=C[N+]([C@@H]2O[C@H](COP(=O)([O-])OP(=O)([O-])OC[C@H]3O[C@@H](N4C=NC5=C4N=CN=C5N)[C@H](OP(=O)([O-])[O-])[C@@H]3O)[C@@H](O)[C@H]2O)=C1
- H(+) (MNXM1; mnx:PROTON), H, charge 1, SMILES [H+]
- beta-D-glucuronate (MNXM728682; chebi:85313), C6H9O7, charge -1, SMILES O=C([O-])[C@H]1O[C@@H](O)[C@H](O)[C@@H](O)[C@@H]1O
- NADPH (MNXM738702; chebi:57783), C21H26N7O17P3, charge -4, SMILES NC(=O)C1=CN([C@@H]2O[C@H](COP(=O)([O-])OP(=O)([O-])OC[C@H]3O[C@@H](N4C=NC5=C4N=CN=C5N)[C@H](OP(=O)([O-])[O-])[C@@H]3O)[C@@H](O)[C@H]2O)C=CC1
EC numbers: 1.1.1.19 (glucuronate reductase)

The same reaction in each source database:
- ModelSEED rxn15212 (L-Gulonate:NADP+ 6-oxidoreductase; D-glucuronate dehydrogenase; D-glucuronate reductase; L-glucuronate reductase (incorrect); L-gulonate:NADP+ 6-oxidoreductase; L-hexonate:NADP dehydrogenase; NADP-L-gulonate dehydrogenase; R01481; TPN-L-gulonate dehydrogenase; aldehyde reductase; aldehyde reductase II; glucuronate reductase): NADP + Gulonate = NADPH + H+ + beta-D-Glucuronic acid
